Organism: Bacillus subtilis 168
Source: SubtiWiki

Genes in order:
1. yqhR
2. yqhS (BSU_24470): unknown
3. papA (BSU_24460): Xaa-Pro amino-peptidase
4. efp (BSU_24450): elongation factor P

Operon: yqhR to efp operon
